The Self-Assembled Alkyl-Ureido-Trianglamine Artificial Water Channel (AWC2) Family (TC 1.D.294)

Transporter Classification Database family. Class 1: Channels/Pores; subclass 1.D: Non-Ribosomally Synthesized Channels.

The Self-Assembled Alkyl-Ureido-Trianglamine Artificial Water Channel (AWC2) Family The use of self-assembled trianglamine macrocycles acting as AWCs in lipid bilayer membranes that are able to transport water with steric restriction along biomimetic H-bonding-decorated pores conferring selective binding filters for water. Trianglamine [(±)Δ, (mixture of diastereoisomers) and (R,R)3Δ and (S,S)3Δ], trianglamine hydrochloride (Δ.HCl), and alkyl-ureido trianglamines (n = 4, 6, 8, and 12) [(±)ΔC4, (±)ΔC8, (±)ΔC6, and (±)ΔC12] have been synthesized (Andrei et al. 2023). The single-crystal X-ray structures confirmed that trianglamines form tubular superstructures in the solid state. Water translocation is controlled via successive selective H-bonding pores (a diameter of 3 Å) and highly permeable hydrophobic vestibules (a diameter of 5 Å). The self-assembled alkyl-ureido-trianglamines achieve a single-channel permeability of 108 water molecules/second/channel, which is ~1 order of magnitude lower than AQPs with good ability to sterically reject ions and preventing proton transport. Trianglamines present potential for engineering membranes for water purification and separation technologies.